MNXR204196: reaction in the MetaNetX namespace

Reaction: H(+) + O2 + NADPH + cyclosporin A metabolite M1 = NADP(+) + cyclosporin A metabolite M8 + H2O
Mass and charge balanced.

The same reaction in each source database:
- VMH AM19CShr: O2 + h + Nicotinamide adenine dinucleotide phosphate - reduced + AM9 (cyclosporine) => Water + Nicotinamide adenine dinucleotide phosphate + AM19 (cyclosporine)
